Text mining of the figure suggests these Homo sapiens genes: PPCS, PPCDC, PPAT

Caption: The CoA biosynthetic pathway in mammalian cells and associated pathologies. Schematic diagram of canonical CoA biosynthetic pathway in mammalian cells. Neurodegeneration is associated with inborn mutations in key CoA biosynthetic enzymes (Pank and CoASy). Abbreviations: Pantothenate kinase-associated neurodegeneration (PKAN); CoA synthase protein-associated neurodegeneration (CoPAN); Neurodegeneration with brain iron accumulation (NBIA). Pantothenate kinase (PANK); 4′-phosphopantothenoylcysteine synthase (PPCS); 4′-phosphopantothenoylcysteine decarboxylase (PPCDC); Phospho-panthethine transferase (PPAT); Dephospho CoA kinase (DPCK); CoA synthase (CoASy). Created in BioRender. Brett, C. (2025). https://BioRender.com/uzrb4jh
Paper: Coenzyme A in Brain Biology and Neurodegeneration. Dejun Zhang, et al. Biomedicines. 2026 Jan;14(1). PMC12839256, F4
Pathway figure: CoA biosynthetic pathway in mammalian cells and associated pathologies
